Allene oxide cyclase (Allene oxide cyclase 2, chloroplastic, AOC2, UniProt Q9LS02)

Organism: Arabidopsis thaliana
EC: 5.3.99.6

Function
Involved in the production of 12-oxo-phytodienoic acid (OPDA), a precursor of jasmonic acid.

Reactions catalysed
(9Z,13S,15Z)-12,13-epoxyoctadeca-9,11,15-trienoate => Dinor-12-oxo-phytodienoate